Role BRD4 in regulating the NLRP3 pathway in inflammation and pyroptosis
The BET family in immunity and disease. Nian Wang, et al. Signal Transduct Target Ther. 2021;6:23. PMC7813845, F3

The role BRD4 in regulating the NLRP3 pathway in inflammation and pyroptosis. a In TNF-primed rat nucleus pulposus cells, in which monosodium urate induced acute gouty arthritis, and middle cerebral artery occlusion induced glial activation, BRD4 inhibits RELA-mediated NLRP3 transcription and subsequent CASP1-dependent inflammasome activation. b In renal cell carcinoma tissues and cells, BRD4 is required for RELA-mediated NLRP3 transcription and subsequent CASP1-dependent inflammasome activation and GSDMD-mediated pyroptosis. Abbreviations: BETi, bromodomain and extraterminal inhibitor; BRD4, bromodomain containing 4; CASP1, caspase 1; GSDMD, gasdermin D; GSDMD-NT, gasdermin D N-terminal domain; IL1B, interleukin 1 beta; IL18, interleukin 18; NLRP3, NLR family pyrin domain containing 3; PYCARD, PYD and CARD domain containing; RELA, RELA proto-oncogene; TNF, tumor necrosis factor

Automatic matches of the figure's words to Homo sapiens gene names (unchecked): IL1B, IL18, CASP1, PYCARD, NLRP3, BRD4, RELA
